LPS lipid A biosynthesis in Acinetobacter baylyi (strain ATCC 33305 / BD413 / ADP1)

Class: Bacterial outer membrane biogenesis

Member: Bifunctional protein GlmU, gene glmU (ACIAD3575), UniProt Q6F6U9, EC 2.7.7.23, 2.3.1.157
  alpha-D-glucosamine 1-phosphate + acetyl-CoA = N-acetyl-alpha-D-glucosamine 1-phosphate + CoA + H(+) [RHEA:13725]
  N-acetyl-alpha-D-glucosamine 1-phosphate + UTP + H(+) = UDP-N-acetyl-alpha-D-glucosamine + diphosphate [RHEA:13509]
  Cofactors: Mg(2+)
  Location: Cytoplasm
  Function: Catalyzes the last two sequential reactions in the de novo biosynthetic pathway for UDP-N-acetylglucosamine (UDP-GlcNAc). The C-terminal domain catalyzes the transfer of acetyl group from acetyl coenzyme A to glucosamine-1-phosphate (GlcN-1-P) to produce N-acetylglucosamine-1-phosphate (GlcNAc-1-P), which is converted into UDP-GlcNAc by the transfer of uridine 5-monophosphate (from uridine 5-triphosphate), a reaction catalyzed by the N-terminal domain.
  Evidence for the pathway: by sequence model
Member: Lipid-A-disaccharide synthase, gene lpxB (ACIAD2324), UniProt Q6FA07, EC 2.4.1.182
  a lipid X + a UDP-2-N,3-O-bis[(3R)-3-hydroxyacyl]-alpha-D-glucosamine = a lipid A disaccharide + UDP + H(+) [RHEA:67828]
  Evidence for the pathway: by sequence model
Member: UDP-3-O-acylglucosamine N-acyltransferase, gene lpxD (ACIAD1380), UniProt Q6FCG5, EC 2.3.1.191
  a UDP-3-O-[(3R)-3-hydroxyacyl]-alpha-D-glucosamine + a (3R)-hydroxyacyl-[ACP] = a UDP-2-N,3-O-bis[(3R)-3-hydroxyacyl]-alpha-D-glucosamine + holo-[ACP] + H(+) [RHEA:53836]
  Evidence for the pathway: by sequence model
